Pathway: 3-deoxy-D-manno-octulosonate biosynthesis
Organism: Shewanella baltica (strain OS155 / ATCC BAA-1091)

Class: Carbohydrate biosynthesis

Sub-pathway: 3-deoxy-D-manno-octulosonate from D-ribulose 5-phosphate
Step 2 of 3: 2-dehydro-3-deoxyphosphooctonate aldolase, gene kdsA (Sbal_0703), UniProt A3D0G8, EC 2.5.1.55
  D-arabinose 5-phosphate + phosphoenolpyruvate + H2O = 3-deoxy-alpha-D-manno-2-octulosonate-8-phosphate + phosphate [RHEA:14053]
  Location: Cytoplasm
  Evidence for the pathway: by sequence model
